# 4-amino-4-deoxychorismate synthase (2-amino-4-deoxychorismate-forming) component I
KEGG ortholog K25578
Symbol: pabB
EC: 2.6.1.123

## Reactions catalysed
* Chorismate + 2 L-Glutamine + H2O <=> 4-Amino-4-deoxychorismate + 2 L-Glutamate + Ammonia (R12939)

## Pathways
* Folate biosynthesis (map00790)

## Functional classification
* Enzymes > 2. Transferases > 2.6  Transferring nitrogenous groups > 2.6.1  Transaminases > 2.6.1.123  4-amino-4-deoxychorismate synthase (2-amino-4-deoxychorismate-forming)

## Genes in model organisms
* Bacillus subtilis subsp. subtilis 168: pabB

## Cross-references
* COG: COG0147
* GO: 0046820

## References
* Schadt HS et al. 2-Amino-2-deoxyisochorismate is a key intermediate in Bacillus subtilis p-aminobenzoic acid biosynthesis. J Am Chem Soc 131:3481-3 (2009) doi:10.1021/ja809283u
* Bera AK et al. Structure of aminodeoxychorismate synthase from Stenotrophomonas maltophilia. Biochemistry 51:10208-17 (2012) doi:10.1021/bi301243v
